Reactions and enzymes of one metabolic pathway
1. UDP-N-acetyl-alpha-D-mannosamine + N-acetyl-alpha-D-glucosaminyl-diphospho-ditrans,octacis-undecaprenol = UDP + N-acetyl-beta-D-mannosaminyl-(1->4)-N-acetyl-alpha-D-glucosaminyl-diphospho-ditrans,octacis-undecaprenol
   enzyme: N-acetylglucosaminyldiphosphoundecaprenol N-acetyl-beta-D-mannosaminyltransferase (EC 2.4.1.187) [Bacillus subtilis subsp. subtilis str. 168 tagA]
   note: natural substrates
   ids: KEGG R05566,R06129; MetaCyc TEICHOICSYN2-RXN; BRENDA BR44182
2. CTP + sn-glycerol 3-phosphate = diphosphate + CDP-glycerol
   enzyme: L-glutamine-phosphate cytidylyltransferase (EC 2.7.7.103); glycerol-3-phosphate cytidylyltransferase (EC 2.7.7.39) [Bacillus subtilis subsp. subtilis str. 168 tagD]
   note: natural substrates
   ids: KEGG R00856; MetaCyc 2.7.7.39-RXN; BRENDA BR48081,BS359875
3. UDP-N-acetyl-alpha-D-glucosamine + ditrans,octacis-undecaprenyl phosphate = UMP + N-acetyl-alpha-D-glucosaminyl-diphospho-ditrans,octacis-undecaprenol
   enzyme: UDP-N-acetylglucosamine-undecaprenyl-phosphate N-acetylglucosaminephosphotransferase (EC 2.7.8.33) [Escherichia coli K-12 wecA; Bacillus subtilis subsp. subtilis str. 168 tagO]
   note: natural substrates
   ids: KEGG R08856; MetaCyc GLCNACPTRANS-RXN; BRENDA BR49478
4. CDP-glycerol + N-acetyl-beta-D-mannosaminyl-(1->4)-N-acetyl-alpha-D-glucosaminyl-diphospho-ditrans,octacis-undecaprenol = CDP + 4-O-[(2R)-1-glycerophospho]-N-acetyl-beta-D-mannosaminyl-(1->4)-N-acetyl-alpha-D-glucosaminyl-diphospho-ditrans,octacis-undecaprenol
   enzyme: teichoic acid glycerol-phosphate primase (EC 2.7.8.44) [Bacillus subtilis subsp. subtilis str. 168 tagB]
   note: natural substrates
   ids: BRENDA BR51895
Gene names in square brackets are Swiss-Prot proteins with that EC number.

Pathway: teichoic acid biosynthesis (BRENDA pathway; reactions matched in BKMS-react)